# The Cell-Permeable Myristoylated Synthetic Peptide, TMEM39AS41 (TMEM39AS41) Family (TC 1.D.124)

Transporter Classification Database family. Class 1: Channels/Pores; subclass 1.D: Non-Ribosomally Synthesized Channels.

The Cell-Permeable Myristoylated Synthetic Peptide, TMEM39AS41 (TMEM39AS41) Family Transmembrane protein (TMEM) 39AS41, a synthetic peptide, was generated from the protein kinase B substrate motif 34GLRNRNGSAIGLPVP48 found in the human TMEM39A protein (TC# 9.B.385.1.1). Myristic acid was conjugated to the N-terminus of the peptide to confer cell permeability. Park et al. 2020 found that in vitro, the TMEM39AS41 peptide led to cell death via inhibition of inflammation/autophagy pathways in KRAS-mutated cell and tissues. At a dose of 30 mg/kg, it significantly suppressed tumor growth in KRASLA1 non-small cell lung cancer mice. These results suggest that this peptide may have therapeutic potential for lung cancer.